# Peptide methionine sulfoxide reductase MsrA (gene MSRA, UniProt A7H4H5, HMDBP13687); also called Protein-methionine-S-oxide reductase, Peptide-methionine (S)-S-oxide reductase, Peptide Met(O) reductase

Organism: Campylobacter jejuni subsp. doylei 269.97
EC: 1.8.4.11
Specific function: Has an important function as a repair enzyme for proteins that have been inactivated by oxidation. Catalyzes the reversible oxidation-reduction of methionine sulfoxide in proteins to methionine.
Domains: PMSR (PF01625)

## Gene Ontology
Biological process: cellular protein modification process
Molecular function: peptide-methionine (S)-S-oxide reductase activity; L-methionine:thioredoxin-disulfide S-oxidoreductase activity